Regulated entity: PTHLH
Type: protein
Organism: Homo sapiens
Identifier: P12272
Protein name: Parathyroid hormone-related protein

Curated causal relations that act on it:
- KLK3 (Prostate-specific antigen) up-regulates the activity of PTHLH by binding.
  Evidence (PMID 8683730; in vitro): Prostate-specific antigen was found to specifically cleave PTHrP 1-141 in a time- and dose-dependent manner. The preferred PSA cleavage site of PTHrP 1-141 was determined to be at the carboxyl-terminus of phenylalanine 23, consistent with chymotryptic-like enzymatic activity of PSA. Cleavage of PTHrP by PSA completely abolished the ability of PTHrP to stimulate cAMP production.
- KLK3 (Prostate-specific antigen) down-regulates the activity of PTHLH by cleavage at Ser22 (LLSYAVPsCGRSVEG), Pro21 (FLLSYAVpSCGRSVE).
  Evidence (PMID 8753751; in vitro): Our study demonstrates that PTHrP is a substrate for PSA. The cleavage of the amino-terminal portion of PTHrP completely disrupts its ability to interact with the PTH/PTHrP receptor and thus inhibits its PTH-like activity.   Our data show that PSA proteolytically cleaves PTHrP (1-34) after either residue 22 or 23, generating three peptide fragments.
- CDK1 (Cyclin-dependent kinase 1) down-regulates PTHLH by phosphorylation at Thr121 (YKEQPLKtPGKKKKG).
  Evidence (PMID 10373465; Homo sapiens): Phosphorylation at the cyclin-dependent kinases site (thr85) of parathyroid hormone-related protein negatively regulates its nuclear localization
- CDK2 (Cyclin-dependent kinase 2) down-regulates PTHLH by phosphorylation at Thr121 (YKEQPLKtPGKKKKG).
  Evidence (PMID 10373465; Homo sapiens): Phosphorylation at the cyclin-dependent kinases site (thr85) of parathyroid hormone-related protein negatively regulates its nuclear localization